UBD (ubiquitin D)
Signalling relations curated in SPIKE. Organism: Homo sapiens.

Upstream: TP53 inhibits (-) UBD by transcription regulation [Riley 2008, PMID 18431400]
Interacts with: MAD2L1 (IP) [PMID 16189514]